Ortholog: 30S ribosome assembly GTPase
KEGG ortholog K06948
Symbol: yqeH

[Functional classification]
KEGG Orthology (KO) > Brite Hierarchies > Protein families: genetic information processing > Ribosome biogenesis
Ribosome biogenesis > Prokaryotic type > GTPases

[Genes in model organisms]
Bacillus subtilis subsp. subtilis 168: yqeH

[Cross-references]
COG: COG1161

[References]
Anand B et al. Deciphering the catalytic machinery in 30S ribosome assembly GTPase YqeH. PLoS One 5:e9944 (2010) PMID:20376346
